Pathway figure: Hepatitis C virus versus innate and adaptive immune responses: a tale of coevolution and coexistence
Paper: Hepatitis C virus versus innate and adaptive immune responses: a tale of coevolution and coexistence. Barbara Rehermann. J Clin Invest. 2009 Jul 1;119(7):1745-1754. PMC2701885, Figure 2
Automatic matches of the figure's words to Homo sapiens gene names (unchecked): TLR3, IFNAR2, IFNAR1, TYK2, JAK1, SOCS1, SOCS3, TBK1, IRF3, IRF7

Caption: (A) Hepatocytes sense HCV dsRNA structures via pattern recognition receptors RIG-I and TLR3. These receptors activate via their adaptor molecules IPS-1 and TRIF, respectively, NF-κB, and the downstream kinases IKKε and TNF receptor–associated factor family member–associated NF-κB activator–binding kinase–1 (TBK1). IKKε and TBK1 phosphorylate the transcription factor IRF3, which dimerizes, translocates to the nucleus, and activates IFN-β gene transcription in synergy with NF-κB. HCV NS3/4A cleaves the adapter molecules TRIF and IPS-1, thereby blocking TLR3 and RIG-I signaling. (B) Binding of IFN-β to the IFN-α/β receptor (IFNAR-1 and -2) activates the JAK/STAT pathway. Specifically, TYK2 and JAK1 kinase activation results in the generation, phosphorylation, and assembly of the trimeric ISGF3 transcription factor complex, which consists of a STAT1–STAT2 heterodimer and IRF9. This complex translocates to the nucleus, binds to IFN-stimulated response elements (ISREs) within the promoter/enhancer region of ISGs and induces 2′-5′ OAS, PKR, and IRF7 production. HCV core interferes with the JAK/STAT pathway by inducing SOCS1/3 and by inhibiting STAT1 phosphorylation. The HCV polyprotein induces protein phosphatase 2A (PP2A), which interferes with STAT1 methylation, thereby increasing the binding of STAT1 to protein inhibitor of activated STAT1 (PIAS). STAT1/PIAS interaction impairs the binding of the ISGF3 complex to the IFN-stimulated response element and blocks the transcription of ISGs. HCV E2 and HCV NS5A inhibit the function of several ISGs (see text for details).
